Nicotine biosynthesis in Nicotiana attenuata (Coyote tobacco)

Class: Alkaloid biosynthesis

Member: Putrescine N-methyltransferase 1, gene PMT1, UniProt Q93XQ5, EC 2.1.1.53
  putrescine + S-adenosyl-L-methionine = N-methylputrescine + S-adenosyl-L-homocysteine + H(+) [RHEA:15037]
  Evidence for the pathway: by similarity
Member: Putrescine N-methyltransferase 2, gene PMT2, UniProt Q93XQ4, EC 2.1.1.53
  putrescine + S-adenosyl-L-methionine = N-methylputrescine + S-adenosyl-L-homocysteine + H(+) [RHEA:15037]
  Evidence for the pathway: by similarity
Member: Putrescine N-methyltransferase 3, gene PMT3, UniProt A0A314LG79, EC 2.1.1.53
  putrescine + S-adenosyl-L-methionine = N-methylputrescine + S-adenosyl-L-homocysteine + H(+) [RHEA:15037]
  Evidence for the pathway: by similarity
